Bleomycin induces fibrotic transformation of bone marrow stromal cells to treat height loss of intervertebral disc through the TGFBR1/Smad2/3 pathway
Bleomycin induces fibrotic transformation of bone marrow stromal cells to treat height loss of intervertebral disc through the TGFβR1/Smad2/3 pathway. Xiao Yang, et al. Stem Cell Res Ther. 2021;12:34. PMC7791639, F7

Regulatory function of bleomycin in the fibroblastization of BMSCs in the microenvironment of the nucleus pulposus. Bleomycin could induce the fibroblastization of BMSCs; it promotes the fibroblastic transformation of AF cells by increasing the expression of TGFβ and TGFβR1, which activates the TGFβ/Smad2,3 signaling pathway, and finally by increasing the proliferation and migration of these cells. On the other hand, it could stimulate the NP cells to secrete MMP3 and MMP13 to remodel the ECM in the NP that is beneficial for the migration of fibroblastic cells. Locally, injection of bleomycin would increase the Col1a1 and Col3a1 then finally lead to accelerated reparative fibrosis

Possible Homo sapiens genes, matched automatically to the figure's text: MMP3, ADAMTS5, MSC, COL1A1, FN1, TGFBR1, COL3A1, SMAD2, SMAD4, SMAD3, MMP13, CCND1
